AMP biosynthesis via de novo pathway in Thermoplasma acidophilum (strain ATCC 25905 / DSM 1728 / JCM 9062 / NBRC 15155 / AMRC-C165)

Class: Purine metabolism

Sub-pathway: AMP from IMP
Step 1 of 2: Adenylosuccinate synthetase, gene purA (Ta1367), UniProt Q9HIH2, EC 6.3.4.4
  IMP + L-aspartate + GTP = N(6)-(1,2-dicarboxyethyl)-AMP + GDP + phosphate + 2 H(+) [RHEA:15753]
  Cofactors: Mg(2+)
  Location: Cytoplasm
  Function: Plays an important role in the de novo pathway of purine nucleotide biosynthesis. Catalyzes the first committed step in the biosynthesis of AMP from IMP.
  Evidence for the pathway: by sequence model
